Urea cycle in Staphylococcus aureus (strain N315)

Class: Nitrogen metabolism

Sub-pathway: L-ornithine and urea from L-arginine
Step 1 of 1: Arginase, gene arg (SA1968), UniProt P60088, EC 3.5.3.1
  L-arginine + H2O = urea + L-ornithine [RHEA:20569]
  Cofactors: Mn(2+)
  Regulation: Allosterically activated by L-arginine.
  Function: Catalyzes the hydrolysis of L-arginine into urea and L-ornithine.
  Evidence for the pathway: by similarity
